Text mining of the figure suggests these Homo sapiens genes: TDO2, KMO

Caption: The kynurenine pathway.
Paper: Kynurenine 3-monooxygenase polymorphisms: relevance for kynurenic acid synthesis in patients with schizophrenia and healthy controls. Maria Holtze, et al. J Psychiatry Neurosci. 2012 Jan;37(1):53-57. PMC3244499, F1
Pathway figure: The kynurenine pathway
